Starch biosynthesis in Brassica napus (Rape)

Class: Glycan biosynthesis

Member: Glucose-1-phosphate adenylyltransferase small subunit, chloroplastic, gene AGPS1, UniProt Q9M462, EC 2.7.7.27
  alpha-D-glucose 1-phosphate + ATP + H(+) = ADP-alpha-D-glucose + diphosphate [RHEA:12120]
  Regulation: Activated by 3'phosphoglycerate, inhibited by orthophosphate. Allosteric regulation.
  Location: Plastid, chloroplast
